desmoglein 3
KEGG ortholog K07598
Symbol: DSG3

[Pathways]
* Cornified envelope formation (map04382)
* Cadherin signaling (map04519)

[Diseases]
* Acantholytic blistering of the oral and laryngeal mucosa (H02648)

[Functional classification]
* KEGG Orthology (KO) > Brite Hierarchies > Protein families: signaling and cellular processes > Cell adhesion molecules
* Cell adhesion molecules > Cadherins > Major cadherins

[Genes in model organisms]
* Homo sapiens (human): DSG3
* Mus musculus (house mouse): Dsg3
* Rattus norvegicus (rat): Dsg3

[References]
* Holthofer B et al. Structure and function of desmosomes. Int Rev Cytol 264:65-163 (2007) doi:10.1016/S0074-7696(07)64003-0
* Koch PJ et al. Desmoglein 3 anchors telogen hair in the follicle. J Cell Sci 111 ( Pt 17):2529-37 (1998) PMID:9701552
